Brain thyroid hormone (T4/T3) decreased leads to Reduced levels of BDNF
Key event relationship 3658, AOP-Wiki
Upstream event: Brain thyroid hormone (T4/T3) decreased
Downstream event: Reduced levels of BDNF

Part of:
- Decreased thyroid hormone levels in the brain regulated via transport, metabolism and TR activation leading to decreased cognition and motor function (AOP 610)